tri-(2-chloroisopropyl)phosphate
Mus musculus, Comparative Toxicogenomics Database, MeSH C072782

Tri-(2-chloroisopropyl)phosphate results in decreased expression of mRNA:
- Cyp17a1, Scarb1, Star (PMID 36115506)

Interactions in context:
- [tris(2-butoxyethyl) phosphate co-treated with IMOL S-140 co-treated with tri-(2-chloroisopropyl)phosphate co-treated with tris(1,3-dichloro-2-propyl)phosphate co-treated with triphenyl phosphate co-treated with santicizer 148 co-treated with tris(chloroethyl)phosphate co-treated with 2-ethylhexyldiphenylphosphate co-treated with tributyl phosphate] results in decreased expression of ADM mRNA (PMID 33367866)
- [tris(2-butoxyethyl) phosphate co-treated with IMOL S-140 co-treated with tri-(2-chloroisopropyl)phosphate co-treated with tris(1,3-dichloro-2-propyl)phosphate co-treated with triphenyl phosphate co-treated with santicizer 148 co-treated with tris(chloroethyl)phosphate co-treated with 2-ethylhexyldiphenylphosphate co-treated with tributyl phosphate] results in increased expression of ADM2 mRNA (PMID 33367866)
- [tris(2-butoxyethyl) phosphate co-treated with IMOL S-140 co-treated with tri-(2-chloroisopropyl)phosphate co-treated with tris(1,3-dichloro-2-propyl)phosphate co-treated with triphenyl phosphate co-treated with santicizer 148 co-treated with tris(chloroethyl)phosphate co-treated with 2-ethylhexyldiphenylphosphate co-treated with tributyl phosphate] results in decreased expression of APLNR mRNA (PMID 33367866)
- [tris(2-butoxyethyl) phosphate co-treated with IMOL S-140 co-treated with tri-(2-chloroisopropyl)phosphate co-treated with tris(1,3-dichloro-2-propyl)phosphate co-treated with triphenyl phosphate co-treated with santicizer 148 co-treated with tris(chloroethyl)phosphate co-treated with 2-ethylhexyldiphenylphosphate co-treated with tributyl phosphate] results in increased expression of ASNS mRNA (PMID 33367866)
- [tris(2-butoxyethyl) phosphate co-treated with IMOL S-140 co-treated with tri-(2-chloroisopropyl)phosphate co-treated with tris(1,3-dichloro-2-propyl)phosphate co-treated with triphenyl phosphate co-treated with santicizer 148 co-treated with tris(chloroethyl)phosphate co-treated with 2-ethylhexyldiphenylphosphate co-treated with tributyl phosphate] results in increased expression of ATF4 mRNA (PMID 33367866)
- [tris(2-butoxyethyl) phosphate co-treated with IMOL S-140 co-treated with tri-(2-chloroisopropyl)phosphate co-treated with tris(1,3-dichloro-2-propyl)phosphate co-treated with triphenyl phosphate co-treated with santicizer 148 co-treated with tris(chloroethyl)phosphate co-treated with 2-ethylhexyldiphenylphosphate co-treated with tributyl phosphate] results in decreased expression of C3AR1 mRNA (PMID 33367866)
- [tris(2-butoxyethyl) phosphate co-treated with IMOL S-140 co-treated with tri-(2-chloroisopropyl)phosphate co-treated with tris(1,3-dichloro-2-propyl)phosphate co-treated with triphenyl phosphate co-treated with santicizer 148 co-treated with tris(chloroethyl)phosphate co-treated with 2-ethylhexyldiphenylphosphate co-treated with tributyl phosphate] results in decreased expression of CDH5 mRNA (PMID 33367866)
- [tris(2-butoxyethyl) phosphate co-treated with IMOL S-140 co-treated with tri-(2-chloroisopropyl)phosphate co-treated with tris(1,3-dichloro-2-propyl)phosphate co-treated with triphenyl phosphate co-treated with santicizer 148 co-treated with tris(chloroethyl)phosphate co-treated with 2-ethylhexyldiphenylphosphate co-treated with tributyl phosphate] results in decreased expression of COL10A1 mRNA (PMID 33367866)
- [tris(2-butoxyethyl) phosphate co-treated with IMOL S-140 co-treated with tri-(2-chloroisopropyl)phosphate co-treated with tris(1,3-dichloro-2-propyl)phosphate co-treated with triphenyl phosphate co-treated with santicizer 148 co-treated with tris(chloroethyl)phosphate co-treated with 2-ethylhexyldiphenylphosphate co-treated with tributyl phosphate] results in decreased expression of COL13A1 mRNA (PMID 33367866)
- [tris(2-butoxyethyl) phosphate co-treated with IMOL S-140 co-treated with tri-(2-chloroisopropyl)phosphate co-treated with tris(1,3-dichloro-2-propyl)phosphate co-treated with triphenyl phosphate co-treated with santicizer 148 co-treated with tris(chloroethyl)phosphate co-treated with 2-ethylhexyldiphenylphosphate co-treated with tributyl phosphate] results in decreased expression of COL24A1 mRNA (PMID 33367866)
- [tris(2-butoxyethyl) phosphate co-treated with IMOL S-140 co-treated with tri-(2-chloroisopropyl)phosphate co-treated with tris(1,3-dichloro-2-propyl)phosphate co-treated with triphenyl phosphate co-treated with santicizer 148 co-treated with tris(chloroethyl)phosphate co-treated with 2-ethylhexyldiphenylphosphate co-treated with tributyl phosphate] results in decreased expression of CSF1R mRNA (PMID 33367866)
- [tris(2-butoxyethyl) phosphate co-treated with IMOL S-140 co-treated with tri-(2-chloroisopropyl)phosphate co-treated with tris(1,3-dichloro-2-propyl)phosphate co-treated with triphenyl phosphate co-treated with santicizer 148 co-treated with tris(chloroethyl)phosphate co-treated with 2-ethylhexyldiphenylphosphate co-treated with tributyl phosphate] results in increased expression of CTH mRNA (PMID 33367866)
- [tris(2-butoxyethyl) phosphate co-treated with IMOL S-140 co-treated with tri-(2-chloroisopropyl)phosphate co-treated with tris(1,3-dichloro-2-propyl)phosphate co-treated with triphenyl phosphate co-treated with santicizer 148 co-treated with tris(chloroethyl)phosphate co-treated with 2-ethylhexyldiphenylphosphate co-treated with tributyl phosphate] results in increased expression of DDIT3 mRNA (PMID 33367866)
- [tris(2-butoxyethyl) phosphate co-treated with IMOL S-140 co-treated with tri-(2-chloroisopropyl)phosphate co-treated with tris(1,3-dichloro-2-propyl)phosphate co-treated with triphenyl phosphate co-treated with santicizer 148 co-treated with tris(chloroethyl)phosphate co-treated with 2-ethylhexyldiphenylphosphate co-treated with tributyl phosphate] results in increased expression of FGF21 mRNA (PMID 33367866)
- [tris(2-butoxyethyl) phosphate co-treated with IMOL S-140 co-treated with tri-(2-chloroisopropyl)phosphate co-treated with tris(1,3-dichloro-2-propyl)phosphate co-treated with triphenyl phosphate co-treated with santicizer 148 co-treated with tris(chloroethyl)phosphate co-treated with 2-ethylhexyldiphenylphosphate co-treated with tributyl phosphate] results in increased expression of FLCN mRNA (PMID 33367866)
- [tris(2-butoxyethyl) phosphate co-treated with IMOL S-140 co-treated with tri-(2-chloroisopropyl)phosphate co-treated with tris(1,3-dichloro-2-propyl)phosphate co-treated with triphenyl phosphate co-treated with santicizer 148 co-treated with tris(chloroethyl)phosphate co-treated with 2-ethylhexyldiphenylphosphate co-treated with tributyl phosphate] results in increased expression of GDF15 mRNA (PMID 33367866)
- [tris(2-butoxyethyl) phosphate co-treated with IMOL S-140 co-treated with tri-(2-chloroisopropyl)phosphate co-treated with tris(1,3-dichloro-2-propyl)phosphate co-treated with triphenyl phosphate co-treated with santicizer 148 co-treated with tris(chloroethyl)phosphate co-treated with 2-ethylhexyldiphenylphosphate co-treated with tributyl phosphate] results in increased expression of PCK2 mRNA (PMID 33367866)
- [tris(2-butoxyethyl) phosphate co-treated with IMOL S-140 co-treated with tri-(2-chloroisopropyl)phosphate co-treated with tris(1,3-dichloro-2-propyl)phosphate co-treated with triphenyl phosphate co-treated with santicizer 148 co-treated with tris(chloroethyl)phosphate co-treated with 2-ethylhexyldiphenylphosphate co-treated with tributyl phosphate] results in decreased expression of PTPRB mRNA (PMID 33367866)
- [tris(2-butoxyethyl) phosphate co-treated with IMOL S-140 co-treated with tri-(2-chloroisopropyl)phosphate co-treated with tris(1,3-dichloro-2-propyl)phosphate co-treated with triphenyl phosphate co-treated with santicizer 148 co-treated with tris(chloroethyl)phosphate co-treated with 2-ethylhexyldiphenylphosphate co-treated with tributyl phosphate] results in decreased expression of RUNX2 mRNA (PMID 33367866)
- [tris(2-butoxyethyl) phosphate co-treated with IMOL S-140 co-treated with tri-(2-chloroisopropyl)phosphate co-treated with tris(1,3-dichloro-2-propyl)phosphate co-treated with triphenyl phosphate co-treated with santicizer 148 co-treated with tris(chloroethyl)phosphate co-treated with 2-ethylhexyldiphenylphosphate co-treated with tributyl phosphate] results in decreased expression of RUNX3 mRNA (PMID 33367866)
- [tris(2-butoxyethyl) phosphate co-treated with IMOL S-140 co-treated with tri-(2-chloroisopropyl)phosphate co-treated with tris(1,3-dichloro-2-propyl)phosphate co-treated with triphenyl phosphate co-treated with santicizer 148 co-treated with tris(chloroethyl)phosphate co-treated with 2-ethylhexyldiphenylphosphate co-treated with tributyl phosphate] results in decreased expression of SMPD3 mRNA (PMID 33367866)
- [tris(2-butoxyethyl) phosphate co-treated with IMOL S-140 co-treated with tri-(2-chloroisopropyl)phosphate co-treated with tris(1,3-dichloro-2-propyl)phosphate co-treated with triphenyl phosphate co-treated with santicizer 148 co-treated with tris(chloroethyl)phosphate co-treated with 2-ethylhexyldiphenylphosphate co-treated with tributyl phosphate] results in decreased expression of SP7 mRNA (PMID 33367866)
- [tris(2-butoxyethyl) phosphate co-treated with IMOL S-140 co-treated with tri-(2-chloroisopropyl)phosphate co-treated with tris(1,3-dichloro-2-propyl)phosphate co-treated with triphenyl phosphate co-treated with santicizer 148 co-treated with tris(chloroethyl)phosphate co-treated with 2-ethylhexyldiphenylphosphate co-treated with tributyl phosphate] results in increased expression of TRIB3 mRNA (PMID 33367866)

Effects on cell and tissue processes:
- tri-(2-chloroisopropyl)phosphate affects ATP metabolic process, in Leydig Cells, Cell Line, Tumor (PMID 36115506)
- [tri-(2-chloroisopropyl)phosphate affects ATP metabolic process] which results in decreased abundance of Adenosine Triphosphate, in Leydig Cells, Cell Line, Tumor (PMID 36115506)
- tri-(2-chloroisopropyl)phosphate results in decreased cellular metabolic process, in Leydig Cells, Cell Line, Tumor (PMID 36115506)
- [tris(2-butoxyethyl) phosphate co-treated with IMOL S-140 co-treated with tri-(2-chloroisopropyl)phosphate co-treated with tris(1,3-dichloro-2-propyl)phosphate co-treated with triphenyl phosphate co-treated with santicizer 148 co-treated with tris(chloroethyl)phosphate co-treated with 2-ethylhexyldiphenylphosphate co-treated with tributyl phosphate] results in decreased endochondral ossification, in Limb Buds, Cells, Cultured (PMID 33367866)
- tri-(2-chloroisopropyl)phosphate results in increased lysosome organization, in Spermatogonia, Cell Line, Lysosomes (PMID 35135005)
- tri-(2-chloroisopropyl)phosphate results in increased mitochondrial depolarization, in Leydig Cells, Cell Line, Tumor, Mitochondria (PMID 36115506)
- tri-(2-chloroisopropyl)phosphate affects mitochondrial fission, in Leydig Cells, Cell Line, Tumor, Mitochondria (PMID 36115506)
- [tri-(2-chloroisopropyl)phosphate results in increased positive regulation of reactive oxygen species biosynthetic process] which results in increased abundance of Reactive Oxygen Species, in Leydig Cells, Cell Line, Tumor (PMID 35135005)
- tri-(2-chloroisopropyl)phosphate affects progesterone secretion, in Leydig Cells, Cell Line, Tumor (PMID 36115506)
- [tri-(2-chloroisopropyl)phosphate affects progesterone secretion] which results in decreased secretion of Progesterone, in Leydig Cells, Cell Line, Tumor (PMID 36115506)
- tri-(2-chloroisopropyl)phosphate affects reactive oxygen species metabolic process, in Leydig Cells, Cell Line, Tumor, Intracellular Space (PMID 36115506)
- [tri-(2-chloroisopropyl)phosphate affects reactive oxygen species metabolic process] which results in increased abundance of Reactive Oxygen Species, in Leydig Cells, Cell Line, Tumor, Intracellular Space (PMID 36115506)
